One subsystem of iECB_1328, a genome-scale metabolic model of Escherichia coli B str. REL606: 1 reaction and 1 gene.

reaction | equation | compartment | EC | gene rule | PMID
Tryptophan transaminase | 2-Oxoglutarate + L-Tryptophan <-> L-Glutamate + Indolepyruvate C11H8NO3 | cytosol | 2.6.1.27 | tyrB [ECB_03926] | -

Subsystem: Tryptophan metabolism